Reaction: Dihydrogenistein <=> 6'-Hydroxy-O-desmethylangolensin
KEGG reaction R13062

[Equation]
Dihydrogenistein <=> 6'-Hydroxy-O-desmethylangolensin

[Compounds]
Dihydrogenistein (C14458, C15H12O5)
6'-Hydroxy-O-desmethylangolensin (C22560, C15H14O5)

[Substrate-product pairs]
Dihydrogenistein / 6'-Hydroxy-O-desmethylangolensin (RC03575)

[Pathways]
Degradation of flavonoids (map00946)

[Comment]
unclear reaction

[References]
Mace TA et al. Soy isoflavones and their metabolites modulate cytokine-induced natural killer cell function. Sci Rep 9:5068 (2019) PMID:30911044
